Reaction: cornusiin E (MNXM16844) + 3 H2O (WATER) = 2 tellimagrandin II (MNXM727913) + O2 (MNXM735438)
Not balanced or not checked.
Compounds:
- cornusiin E (MNXM16844; metacycM:CPD-8950), C82H58O52, charge 0, SMILES O=C(O[C@@H]1O[C@@H]2COC(=O)C3=CC(O)=C(O)C(O)=C3C3=C(C=C(OC4=C(O)C(O)=C(O)C=C4C(=O)O[C@H]4[C@H](OC(=O)C5=CC(O)=C(O)C(O)=C5)O[C@@H]5COC(=O)C6=CC(O)=C(O)C(O)=C6C6=C(C=C(O)C(O)=C6O)C(=O)O[C@H]5[C@@H]4OC(=O)C4=CC(O)=C(O)C(O)=C4)C(O)=C3O)C(=O)O[C@H]2[C@H](OC(=O)C2=CC(O)=C(O)C(O)=C2)[C@H]1OC(=O)C1=CC(O)=C(O)C(O)=C1)C1=CC(O)=C(O)C(O)=C1
- H2O (WATER; mnx:WATER), H2O, charge 0, SMILES [H]O[H]
- tellimagrandin II (MNXM727913; chebi:145905), C41H28O26, charge -2, SMILES O=C(O[C@@H]1O[C@@H]2COC(=O)C3=C(C(O)=C(O)C(O)=C3)C3=C(C=C(O)C(O)=C3[O-])C(=O)O[C@H]2[C@H](OC(=O)C2=CC(O)=C(O)C(O)=C2)[C@H]1OC(=O)C1=CC(O)=C(O)C(O)=C1)C1=CC(O)=C([O-])C(O)=C1
- O2 (MNXM735438; chebi:15379), O2, charge 0, SMILES O=O

The same reaction in each source database:
- ModelSEED: O2 + 5 H+ + 2 Eugeniin = 3 H2O + cornusiin E

Names: RXN-8720.c
EC numbers: 1.10.3.-
Source identifiers: ModelSEED rxn25105
MetaNetX MNXR177293
